# C-8 sterol isomerase (ERG2, UniProt P32352)

Organism: Saccharomyces cerevisiae S288C
EC: 5.-.-.-

## Reactions catalysed
fecosterol => Episterol
Zymosterol <=> 5a-cholesta-7,24-dien-3B-ol

## Function
Catalyzes the reaction which results in unsaturation at C-7 in the B ring of sterols.